MNXR114802: S-adenosyl-L-methionine:8,12-diethyl-3-vinylbacteriochlorophyllide-d C-8(2)-methyltransferase

Reaction: S-adenosyl-L-homocysteine (MNXM1102167) + 12-ethyl-8-propyl-3-vinylbacteriochlorophyllide d (MNXM162402) + H(+) (MNXM1) = S-adenosyl-L-methionine (MNXM1363767) + 8,12-diethyl-3-vinylbacteriochlorophyllide d (MNXM162403)
Mass and charge balanced.
Compounds:
- S-adenosyl-L-homocysteine (MNXM1102167; chebi:57856), C14H20N6O5S, charge 0, SMILES NC1=NC=NC2=C1N=CN2[C@@H]1O[C@H](CSCC[C@H]([NH3+])C(=O)[O-])[C@@H](O)[C@H]1O
- 12-ethyl-8-propyl-3-vinylbacteriochlorophyllide d (MNXM162402; chebi:90966), C35H35MgN4O3, charge -1, SMILES C=CC1=C(C)C2=CC3=[N+]4C(=C5CC(=O)C6=C5N5C(=C6CC)C=C6C(CCC)=C(C)C7=[N+]6[Mg-2]54N2C1=C7)[C@@H](CCC(=O)[O-])[C@@H]3C
- H(+) (MNXM1; mnx:PROTON), H, charge 1, SMILES [H+]
- S-adenosyl-L-methionine (MNXM1363767; chebi:59789), C15H23N6O5S, charge 1, SMILES C[S+](CC[C@H]([NH3+])C(=O)[O-])C[C@H]1O[C@@H](N2C=NC3=C2N=CN=C3N)[C@H](O)[C@@H]1O
- 8,12-diethyl-3-vinylbacteriochlorophyllide d (MNXM162403; chebi:90964), C34H33MgN4O3, charge -1, SMILES C=CC1=C(C)C2=CC3=[N+]4C(=C5CC(=O)C6=C5N5C(=C6CC)C=C6C(CC)=C(C)C7=[N+]6[Mg-2]54N2C1=C7)[C@@H](CCC(=O)[O-])[C@@H]3C
EC numbers: 2.1.1.332 (bacteriochlorophyllide d C-8(2)-methyltransferase)

The same reaction in each source database:
- KEGG R11508 (S-adenosyl-L-methionine:8,12-diethyl-3-vinylbacteriochlorophyllide-d C-8(2)-methyltransferase): 8,12-Diethyl-3-vinylbacteriochlorophyllide d + S-Adenosyl-L-methionine <=> 12-Ethyl-8-propyl-3-vinylbacteriochlorophyllide d + S-Adenosyl-L-homocysteine
- MetaCyc RXN-17431: S-adenosyl-L-methionine + 8,12-diethyl-3-vinylbacteriochlorophyllide d => S-adenosyl-L-homocysteine + 12-ethyl-8-propyl-3-vinylbacteriochlorophyllide d + H+
- Rhea 49172: 8,12-diethyl-3-vinylbacteriochlorophyllide d + S-adenosyl-L-methionine = 12-ethyl-8-propyl-3-vinylbacteriochlorophyllide d + S-adenosyl-L-homocysteine + H(+)
